Source: MetaCyc pathway diagram

Processes:
1. ATP + AIR + hydrogencarbonate => ADP + phosphate + 2 H+ + N5-CAIR
   catalysed by: PurK
2. N5-CAIR => CAIR
   catalysed by: PurE (inhibited by 4-nitro-5-aminoimidazole ribonucleotide)
3. asp + ATP + CAIR => H+ + phosphate + SAICAR + ADP
   catalysed by: PurC (inhibited by IMP, maleate); AIRC; Ade1 (needs or is activated by Mg2+) (inhibited by AICAR, UTP, AIR, CTP)
4. SAICAR <=> AICAR + fumarate
   catalysed by: adenylosuccinate lyase; Ade13; PurB
5. a 10-formyltetrahydrofolate + AICAR <=> FAICAR + a tetrahydrofolate
   catalysed by: ATIC; PurH; bifunctional purine biosynthesis protein ADE16; bifunctional purine biosynthesis protein ADE17
6. FAICAR <=> H2O + IMP
   catalysed by: PurO; ATIC; PurH; bifunctional purine biosynthesis protein ADE16; bifunctional purine biosynthesis protein ADE17

This is the pathway inosine-5'-phosphate biosynthesis I

Identifier: PWY-6123
